# MLX (MAX dimerization protein MLX)

Organism: Homo sapiens
Source: CollecTRI
Content: signed transcription factor to target gene interactions collected from curated and text-mined resources

Activated targets (2):
- PKLR (pyruvate kinase L/R): ExTRI, NTNU curated; PMID 16644726, 20382893
- TXNIP (thioredoxin interacting protein): ExTRI, NTNU curated; PMID 18458340, 19246513, 19706488, 21192937, 21908621, 22561086

Repressed targets (1):
- ARNT (aryl hydrocarbon receptor nuclear translocator): ExTRI, NTNU curated; PMID 19833882

Targets with no sign in the literature, counted as activated by default (2):
- COL11A1 (collagen type XI alpha 1 chain): ExTRI; PMID 15664996
- ODC1 (ornithine decarboxylase 1): TRRUST; PMID 19960435
